An enzyme class
Reactions measured:
- (R)-2-Methyl-3-oxopropanoyl-CoA <-> (S)-2-Methyl-3-oxopropanoyl-CoA

EC 5.1.99.1, methylmalonyl-CoA epimerase (SABIO-RK enzyme)
Other names: methylmalonyl-CoA 2-epimerase; methylmalonyl-CoA racemase; methylmalonyl coenzyme A racemase; DL-methylmalonyl-CoA racemase; 2-methyl-3-oxopropanoyl-CoA 2-epimerase [incorrect]
Class: Isomerases > Racemases and epimerases > Acting on other compounds